norcodeine
Mus musculus, Comparative Toxicogenomics Database, MeSH C010414

Interactions in context:
- [CYP2D22 protein results in increased metabolism of Codeine] which results in increased chemical synthesis of norcodeine (PMID 16595712)

Effects on cell and tissue processes:
- [CYP2D22 protein results in increased oxidative demethylation] which results in increased chemical synthesis of norcodeine (PMID 16595712)
